Ortholog: malolactic enzyme
KEGG ortholog K22212
Symbol: mleA, mleS
EC: 4.1.1.101

[Reactions catalysed]
  (S)-Malate <=> (S)-Lactate + CO2 (R11074)

[Pathways]
  Pyruvate metabolism (map00620)
  Metabolic pathways (map01100)
  Microbial metabolism in diverse environments (map01120)

[Functional classification]
  Enzymes > 4. Lyases > 4.1  Carbon-carbon lyases > 4.1.1  Carboxy-lyases > 4.1.1.101  malolactic enzyme

[Cross-references]
  COG: COG0281
  GO: 0043883

[References]
  Schumann C et al. Malolactic enzyme from Oenococcus oeni: heterologous expression in Escherichia coli and biochemical characterization. Bioengineered 4:147-52 (2013) doi:10.4161/bioe.22988
  Denayrolles M et al. Cloning and sequence analysis of the gene encoding Lactococcus lactis malolactic enzyme: relationships with malic enzymes. FEMS Microbiol Lett 116:79-86 (1994) PMID:8132158
